A KEGG ortholog group

Pathways
  Hedgehog signaling pathway (map04340)

Diseases
  46,XY gonadal dysgenesis (H00607)

Functional classification
  KEGG Orthology (KO) > Brite Hierarchies > Protein families: metabolism > Peptidases and inhibitors
  Peptidases and inhibitors > Cysteine peptidases > Family C46: hedgehog family

This ortholog is desert hedgehog.
KEGG ortholog K11990
Symbol: DHH

Genes in model organisms
  Homo sapiens (human): DHH
  Mus musculus (house mouse): Dhh
  Rattus norvegicus (rat): Dhh
  Danio rerio (zebrafish): dhh

Cross-references
  GO: 0005113

References
  Umehara F et al. A novel mutation of desert hedgehog in a patient with 46,XY partial gonadal dysgenesis accompanied by minifascicular neuropathy. Am J Hum Genet 67:1302-5 (2000) doi:10.1016/S0002-9297(07)62958-9
  Ekker SC et al. Distinct expression and shared activities of members of the hedgehog gene family of Xenopus laevis. Development 121:2337-47 (1995) PMID:7671800
